Reaction: bergaptol = 5,8-dihydroxypsoralen
Not balanced or not checked.
Compounds:
- bergaptol (MNXM3925; chebi:77728), C11H5O4, charge -1, SMILES O=C1C=CC2=C(C=C3OC=CC3=C2[O-])O1
- 5,8-dihydroxypsoralen (MNXM487537; seedM:cpd28800)

The same reaction in each source database:
- ModelSEED: Bergaptol = 5,8-dihydroxypsoralen

Names: RXN-9327.c

Source identifiers: ModelSEED rxn28481
MetaNetX MNXR178342
